applipoprotein (cpd15395) in ModelSEED biochemistry

formula C3H6NOR2S, charge 1, mass 106.0

BiGG alpp

Consumed in:
- applipoprotein + phosphatidylethanolamine dihexadecanoyl <=> H+ + Lipoprotein + 2-Acyl-sn-glycero-3-phosphoethanolamine (n-C16:0) (rxn08119)
- applipoprotein + Phosphatidylglycerol dihexadecanoyl <=> H+ + Lipoprotein + 2-Acyl-sn-glycero-3-phosphoglycerol hexadecanoyl (rxn08120)